Reaction catalysed:
- Endolytic cleavage of (1->4)-beta-galactosaminic bonds between N-acetylgalactosamine and either D-glucuronic acid or L-iduronic acid to produce a mixture of Delta(4)-unsaturated oligosaccharides of different sizes that are ultimately degraded to Delta(4)-unsaturated tetra- and disaccharides

Swiss-Prot proteins (2 in 2 organisms):
- Formosa agariphila (strain DSM 15362 / KCTC 12365 / LMG 23005 / KMM 3901 / M-2Alg 35-1): BN863_22180 (T2KMH5)
- Proteus vulgaris: P59807

This is EC 4.2.2.20, chondroitin-sulfate-ABC endolyase.
Other names: chondroitin ABC eliminase; chondroitin ABC lyase; chondroitinase; chondroitinase ABC; chondroitin sulfate ABC endoeliminase; chondroitin sulfate ABC endolyase; chondroitin sulfate ABC lyase; ChS ABC lyase; ChS ABC lyase I
Class: Lyases (EC 4.-.-.-) > Carbon-oxygen lyases (EC 4.2.-.-) > Acting on polysaccharides (EC 4.2.2.-)
Comments:
- Degrades a variety of glycosaminoglycans of the chondroitin-sulfate-and dermatan-sulfate type.
- Chondroitin sulfate, chondroitin-sulfate proteoglycan and dermatan sulfate are the best substrates but the enzyme can also act on hyaluronan at a much lower rate.
- Keratan sulfate, heparan sulfate and heparin are not substrates.
- In general, chondroitin sulfate (CS) and dermatan sulfate (DS) chains comprise a linkage region, a chain cap and a repeat region.
- The repeat region of CS is a repeating disaccharide of glucuronic acid (GlcA) and N-acetylgalactosamine (GalNAc) [-4)GlcA(beta1-3)GalNAc(beta1-]n, which may be O-sulfated on the C-4 and/or C-6 of GalNAc and C-2 of GlcA.
- GlcA residues of CS may be epimerized to iduronic acid (IdoA) forming the repeating disaccharide [-4)IdoA(alpha1-3)GalNAc(beta1-]n of DS.
- Both the concentrations and locations of sulfate-ester substituents vary with glucosaminoglycan source.
- The related enzyme EC 4.2.2.21 has the same substrate specificity but removes disaccharide residues from the non-reducing ends of both polymeric chondroitin sulfates and their oligosaccharide fragments produced by EC 4.2.2.20.
- Formerly EC 4.2.2.4 and EC 4.2.99.6.
